regorafenib
Danio rerio, Comparative Toxicogenomics Database, MeSH C559147

Effects on cell and tissue processes:
- regorafenib results in decreased angiogenesis, in Embryo, Nonmammalian, Blood Vessels (PMID 35830948)
- regorafenib results in decreased angiogenesis, in Embryo, Nonmammalian, Retina, Blood Vessels (PMID 35830948)
- regorafenib results in decreased angiogenesis, in Embryo, Nonmammalian, Intestines, Blood Vessels (PMID 35830948)
- regorafenib affects larval development, in Embryo, Nonmammalian (PMID 37335823)
